Nup107 complex  (Nup107 Complex [nuclear envelope])
Signalling relations curated in SPIKE. Organism: Homo sapiens.

- Complex with members: NUP133, NUP98, NUP37, NUP107, NUP160
- Member of: Nuclear Pore Complex (NPC) (complex)